MIR532 (Homo sapiens): relations recorded in Comparative Toxicogenomics Database
Pathway Commons computed the links between genes from records about chemicals. Many just mean that two genes share a chemical or a treatment in the cited papers.

MIR532 changes the state of AKT1 [PMID 37471645].
MIR532 controls expression of AKT3 [PMID 37471645].
MIR532 has its expression controlled by NRIP1 [PMID 37471645].
MIR532 is affected by 17beta-estradiol [PMID 22950660]; Carbon [PMID 26068961]; Glyphosate [PMID 28711546]; arsenite(3-) [PMID 22728250]; curcumin [PMID 37471645]; ethanol [PMID 28545106]; formaldehyde [PMID 21147603]; rifampicin [PMID 24552687].